cagA protein, Helicobacter pylori
Homo sapiens, Comparative Toxicogenomics Database, MeSH C080866

CagA protein, Helicobacter pylori results in decreased cleavage of protein:
- CASP3, CASP8, CASP9, PARP1 (PMID 26427350)

CagA protein, Helicobacter pylori results in increased expression of protein:
- BCL2, FUT4, HSF1 (PMID 26427350)

CagA protein, Helicobacter pylori results in decreased expression of protein:
- BAX, SP1 (PMID 26427350)

Interactions in context:
- ginsenoside Rg3 inhibits the reaction [cagA protein, Helicobacter pylori results in decreased expression of BAX protein] (PMID 26427350)
- ginsenoside Rg3 inhibits the reaction [cagA protein, Helicobacter pylori results in increased expression of BCL2 protein] (PMID 26427350)
- ginsenoside Rg3 inhibits the reaction [cagA protein, Helicobacter pylori results in decreased cleavage of CASP3 protein] (PMID 26427350)
- ginsenoside Rg3 inhibits the reaction [cagA protein, Helicobacter pylori results in decreased cleavage of CASP8 protein] (PMID 26427350)
- ginsenoside Rg3 inhibits the reaction [cagA protein, Helicobacter pylori results in decreased cleavage of CASP9 protein] (PMID 26427350)
- ginsenoside Rg3 inhibits the reaction [cagA protein, Helicobacter pylori results in increased expression of FUT4 protein] (PMID 26427350)
- N2-(1H-indazole-5-yl)-N6-methyl-3-nitropyridine-2,6-diamine inhibits the reaction [cagA protein, Helicobacter pylori results in increased expression of FUT4 protein] (PMID 26427350)
- ginsenoside Rg3 inhibits the reaction [cagA protein, Helicobacter pylori results in increased expression of HSF1 protein] (PMID 26427350)
- N2-(1H-indazole-5-yl)-N6-methyl-3-nitropyridine-2,6-diamine inhibits the reaction [cagA protein, Helicobacter pylori results in increased expression of HSF1 protein] (PMID 26427350)
- ginsenoside Rg3 inhibits the reaction [cagA protein, Helicobacter pylori results in decreased cleavage of PARP1 protein] (PMID 26427350)
- ginsenoside Rg3 inhibits the reaction [cagA protein, Helicobacter pylori results in decreased expression of SP1 protein] (PMID 26427350)
